A compound

Properties:
* Formula: C66H86N18O12
* Exact mass: 1322.6673
* Mol weight: 1323.50

The compound described above: Histrelin
KEGG compound C07671

Comment:
* Same as: D02369

Cross-references:
* CAS: 76712-82-8
* PubChem: 9873
* NIKKAJI: J39.173E
